Pathway figure: Link between cholesterol deregulation and programmed cell death mechanisms.Chronic impaired cholesterol synthesis due to mutations in enzymes of the metabolic pathway, as occur in MKD or SLOS, causes a dysfunction of mitochondria
Paper: Is autophagy an elective strategy to protect neurons from dysregulated cholesterol metabolism?. Elisa Piscianz, et al. Neural Regen Res. 2019 Apr;14(4):582-587. PMC6352582, F1

Caption: Link between cholesterol deregulation and programmed cell death mechanisms.Chronic impaired cholesterol synthesis due to mutations in enzymes of the metabolic pathway, as occur in MKD or SLOS, causes a dysfunction of mitochondria. Organelles suffer from alterations of metabolism, mainly due to accumulation of ROS, that induce modifications of the morphology with shrunken shape and condensed cristae. Damaged mitochondria are usually removed by autophagy mechanisms, but accumulation of damaged organelles or mutations in such mechanism (as occur in NPC) cause a failed clearance with further accumulation of damaged mitochondria. As effect of this accumulation, the cell is driven toward programmed cell death. Caspase 8 is recognized as a modulator of the different fates of the cell: its activation leads to apoptosis or pyroptosis via NLRP3 inflammosome formation; when inactive or partially activated, it allows the formation of necroptosome consisting in RIP1, RIP3 and MLKL complex. 7DHC: 7-Dehydrocholesterol; HMG CoA: β-hydroxy β-methylglutaryl-coenzyme A (HMG-CoA); MKD: mevalonate kinase deficiency; MLKL: mixed lineage kinase domain like pseudokinase; NLRP3: NACHT, LRR and PYD domains-containing protein 3; NPC: Niemann-Pick disease type C; RIP: receptor-interacting serine/threonine-protein kinase; ROS: reactive oxygen species; SLOS: Smith-Lemli-Opitz syndrome; TNF-α: tumor necrosis factor α; TNFR1: tumor necrosis factor receptor 1; IL: interleukin.
